# Pectic acid
KEGG glycan G10506
Also called: (GalA)1 (*)2

Properties
* Composition: (GalA)1 (*)2

Reactions
* Pectic acid(n) + UDP-D-galacturonate <=> Pectic acid(n+1) + UDP (R06072, EC 2.4.1.43)
* Pectic acid(n+1) + H2O <=> D-Galacturonate + Pectic acid(n) (R06201, EC 3.2.1.15, 3.2.1.67)
* Pectic acid(n+2) + H2O <=> G02614 + Pectic acid(n) (R06239, EC 3.2.1.15)
* Pectic acid(n+2) <=> G10113 + Pectic acid(n) (R06240, EC 4.2.2.2, 4.2.2.9)
* Pectin + n H2O <=> n Methanol + Pectic acid (R06250, EC 3.1.1.11)

Comment
* Same as: C00470

Cross-references
* GlyTouCan: G86267DW
